# matrix matalloproteinase
Organism: Homo sapiens
Source: OmniPath, functional category of intercellular communication
Parent category: secreted peptidase

Members (12):
- MMP1, MMP12, MMP13, MMP16, MMP17, MMP2, MMP25, MMP26, MMP28, MMP7, MMP8, MMP9